ADD66 (SGD:S000001689)
Organism: Saccharomyces cerevisiae S288C
Type: Gene Ontology causal activity model

Annotated activities:
- ADD66 acts in proteasome assembly [genetic interaction: PMID 17431397]
- ADD66 has no recorded molecular function [no data found: GO_REF:0000015]
Other statements:
- ADD66 (located in cytoplasm) [high throughput direct assay: PMID 14562095]
- ADD66 (located in cytosol) [direct assay: PMID 17634286]